TNFRSF6B (Homo sapiens): relations recorded in Comparative Toxicogenomics Database
This database curates links between chemicals and genes. Its gene-to-gene pairs are inferred by rule, often only because both genes are linked to the same chemical, so the cited papers may not show a direct effect.

TNFRSF6B has its expression controlled by TGFB1 [PMID 30165855].
TNFRSF6B is affected by 17beta-estradiol [PMID 30165855]; Arsenic Trioxide [PMID 22521957]; CGP 52608 [PMID 28238834]; Copper [PMID 24690739]; N(alpha)-methyl-L-tryptophan [PMID 31054353]; atrazine [PMID 22378314]; benzo[a]pyrene [PMID 27901495]; bisphenol A [PMID 29275510]; butan-1-ol [PMID 29432896]; butanal [PMID 26079696]; cisplatin [PMID 27392435]; disulfiram [PMID 24690739]; ethanol [PMID 29432896]; ozone [PMID 35430440]; sarin [PMID 19522546]; sodium arsenite [PMID 20371982]; valproic acid [PMID 29154799].
TNFRSF6B is in a complex with RORA.